4-(2-(2-chloro-4-((5-cyclopropyl-3-(2,6-dichlorophenyl)-4-isoxazolyl)methoxy)phenyl)cyclopropyl)benzoic acid
Macaca fascicularis, Comparative Toxicogenomics Database, MeSH C000598200

Interactions in context:
- 4-(2-(2-chloro-4-((5-cyclopropyl-3-(2,6-dichlorophenyl)-4-isoxazolyl)methoxy)phenyl)cyclopropyl)benzoic acid binds to and results in increased activity of NR1H4 protein (PMID 22918042)

Effects on cell and tissue processes:
- 4-(2-(2-chloro-4-((5-cyclopropyl-3-(2,6-dichlorophenyl)-4-isoxazolyl)methoxy)phenyl)cyclopropyl)benzoic acid affects cholesterol metabolic process, in Plasma (PMID 22918042)
- [4-(2-(2-chloro-4-((5-cyclopropyl-3-(2,6-dichlorophenyl)-4-isoxazolyl)methoxy)phenyl)cyclopropyl)benzoic acid affects cholesterol metabolic process] which results in decreased abundance of Cholesterol, in Plasma (PMID 22918042)
- 4-(2-(2-chloro-4-((5-cyclopropyl-3-(2,6-dichlorophenyl)-4-isoxazolyl)methoxy)phenyl)cyclopropyl)benzoic acid affects high-density lipoprotein particle assembly, in Plasma (PMID 22918042)
- [4-(2-(2-chloro-4-((5-cyclopropyl-3-(2,6-dichlorophenyl)-4-isoxazolyl)methoxy)phenyl)cyclopropyl)benzoic acid affects high-density lipoprotein particle assembly] which results in decreased abundance of Cholesterol, HDL, in Plasma (PMID 22918042)
